UBC (Homo sapiens): relations recorded in PhosphoSitePlus

UBC has its phosphorylation controlled by PINK1 [PMID 19651622, 22617229, 23186163, 23684622, 23737553, 24660806 and 27 more].